MNXR129978: pyranose oxidase

Reaction: melibiose + O2 = 2-Dehydromelibiose + H2O2
Not balanced or not checked.
Compounds:
- melibiose (MNXM1103965; chebi:28053), C12H22O11, charge 0, SMILES OC[C@H]1O[C@H](OC[C@H]2OC(O)[C@H](O)[C@@H](O)[C@@H]2O)[C@H](O)[C@@H](O)[C@H]1O
- O2 (MNXM735438; chebi:15379), O2, charge 0, SMILES O=O
- 2-Dehydromelibiose (MNXM165894; sabiorkM:25562)
- H2O2 (MNXM732620; chebi:16240), H2O2, charge 0, SMILES [H]OO[H]
EC numbers: 1.1.3.10 (pyranose oxidase); 1.1.3.9 (galactose oxidase)

The same reaction in each source database:
- SABIO-RK 10720: O2 + Melibiose = H2O2 + 2-Dehydromelibiose
